KISS1 in breast cancer progression and autophagy
KISS1 in breast cancer progression and autophagy. Ilya V. Ulasov, et al. Cancer Metastasis Rev. ;38(3):493-506. PMC6986448, F3

KISS1-regulated network is associated with proteins, ions, RNA molecules and chemical compounds. KISS1 is positioned in the center of the protein network. The interacting proteins are depicted as various geometric shapes, each representing a particular functional class of proteins, whereas their position with regard to two horizontal solid lines reflects their compartmentalization properties/ intracellular localization, i.e. in the nucleus, cytoplasm or extracellular space. Proteins with unknown localization are positioned inside the vertical box on the right (“unknown”). The length and type of each protein-connecting line reflects either predicted (dashed line) or experimentally evidenced/published (solid line) interactions. Data were analyzed through the use of IPA (Ingenuity® Systems, http://www.ingenuity.com).

Automatic matches of the figure's words to Homo sapiens gene names (unchecked): MMP3, MMP9, NPY, MMP24, PRL, MMP14, RABEP2, MMP2, GNRH1, IGF1, SP3, SP1, ESR1, RELA, TFAP2A, FOS, NFKB1, MED23, SND1
